MNXR180664: cycloeucalenol synthase

Reaction: 24-methylenecycloartanol + 2 O2 + NADPH = cycloeucalenol + formate + NADP(+) + 2 H2O
Not balanced or not checked.

The same reaction in each source database:
- ModelSEED rxn34596 (cycloeucalenol synthase; R_CYEUOLS): NADPH + 2 O2 + 2 H+ + 24-Methylenecycloartanol = 2 H2O + NADP + Formate + Cycloeucalenol
